Specc1 (MGI:MGI:2442356)
GO-CAM causal activity model. Organism: Mus musculus.

Annotated activities:
- Specc1 has no recorded molecular function [no data found: GO_REF:0000015]
- Specc1 acts causally upstream of or within blastocyst development [RNAi: PMID 34166821]
- Specc1 acts causally upstream of or within associative learning [mutant phenotype: PMID 22846151]
Other statements:
- Specc1 (located in apical part of cell (part of compacted morula; part of blastocyst)) [direct assay: PMID 34166821]
- Specc1 (located in cytoplasm (part of 1-cell stage embryo)) [direct assay: PMID 34166821]
- Specc1 (located in cytoplasm (part of 2-cell stage embryo)) [direct assay: PMID 34166821]
- Specc1 (located in cytoplasm (part of 4-cell stage embryo)) [direct assay: PMID 34166821]
- Specc1 (located in cytoplasm (part of 8-cell stage embryo)) [direct assay: PMID 34166821]
- Specc1 (located in nucleus (part of 1-cell stage embryo)) [direct assay: PMID 34166821]
- Specc1 (located in nucleus (part of 2-cell stage embryo)) [direct assay: PMID 34166821]
- Specc1 (located in nucleus (part of 4-cell stage embryo)) [direct assay: PMID 34166821]
- Specc1 (located in nucleus (part of 8-cell stage embryo)) [direct assay: PMID 34166821]
- Specc1 (located in nucleus (part of compacted morula; part of blastocyst)) [direct assay: PMID 34166821]
- Specc1 (located in nucleus) [sequence orthology: GO_REF:0000008]